Type: small molecule
Organism: Homo sapiens

Curated causal relations that act on it:
- HACD (protein family: HACD1, HACD4, HACD2, HACD3) up-regulates the quantity of [this small molecule] by chemical modification.
  Evidence (PMID 18554507; Homo sapiens): Very long-chain fatty acids are produced through a four-step cycle. Mammals have four candidates, HACD1-4, based on sequence similarities to the recently identified yeast Phs1, although HACD3 and HACD4 share relatively weak similarity. We demonstrate that all four of these human proteins are indeed 3-hydroxyacyl-CoA dehydratases.We also established that the HACD proteins interact with ELOVL proteins. Our analyses have completed the identification of mammalian enzymes responsible for the entire VLCFA elongation cycle.
- very long-chain (R)-3-hydroxyacyl-CoA(4-) (small molecule) up-regulates the quantity of [this small molecule] as its precursor.
  Evidence (PMID 18554507; Homo sapiens): Very long-chain fatty acids are produced through a four-step cycle. Mammals have four candidates, HACD1-4, based on sequence similarities to the recently identified yeast Phs1, although HACD3 and HACD4 share relatively weak similarity. We demonstrate that all four of these human proteins are indeed 3-hydroxyacyl-CoA dehydratases.We also established that the HACD proteins interact with ELOVL proteins. Our analyses have completed the identification of mammalian enzymes responsible for the entire VLCFA elongation cycle.

Regulated entity: very long-chain 2,3-trans-enoyl CoA(4-)
Identifier: CHEBI:83728